IL-1 Signaling (SBML model, repository sybila/biodivine-boolean-models) (part 1 of 4)

Publication: PMID 21968890

The pro-inflammatory cytokines interleukin 1 (IL-1) and 6 (IL-6) are crucially involved in the regulation of a multitude of physiological processes, in particular coordinating the immune response upon bacterial infection and tissue injury. Both interleukins induce complex signalling cascades and trigger the production of mitogenic, pro-proliferative, anti-apoptotic, chemotactic, and pro-angiogenic factors thereby affecting the delicate balance between regenerationvs. invasive growth, tumourigenesis and metastasis. Moreover, several links to insulin resistance have been found within their associated signalling networks. Focusing on this from a systems biology perspective, we introduce comprehensive large-scale network models of IL-1 and IL-6 signalling which are based on a logical modelling approach and reflect the current biological knowledge. Theoretical network analysis enabled us to uncover general topological features and to make testable predictions on the stimulus-response behaviour of the networks. In this context, non-intuitive network-wide species dependencies as well as structures of regulatory feedback and feed-forward mechanisms could be characterised. By integrating high-throughput phosphoproteomic data from primary human hepatocytes we optimised the model structures to obtain models with high prediction accuracy for hepatocytes. Our model-based data analysis, for instance, suggested model modifications regarding (i) Akt contribution to IL-1-stimulated p38 MAPK activation and (ii) insignificant p38 MAPK activation in response to IL-6. In light of the presented results and in conjunction with the detailed model documentations, both models hold great potential for theoretical studies and practical applications.

Compartments: extracellular; cytosol

Species
- socs3: symbol S_7; in extracellular; fixed. Suppressor of cytokine signaling 3 [Homo sapiens(human)]
- socs1: symbol S_13; in extracellular; fixed. Suppressor of cytokine signaling 1 [Homo sapiens(human)]
- ikka: symbol S_29; in extracellular; fixed. Nuclear factor of kappa light polypeptide gene enhancer in B-cells inhibitor, alpha
- pten: symbol S_33; in extracellular; fixed. Phosphatase and tensin homolog
- irakm: symbol S_41; in extracellular; fixed. Inducible negative regulator, restricted to monocytes/macrophages. Interleukin-1 receptor-associated kinase 3 [Homo sapiens (human)]
- abin2: symbol S_43; in extracellular; fixed. UniProt ID:Q8NFZ5 TNFAIP3-interacting protein 2
- sil1r12: symbol S_51; in extracellular; fixed. Soluble IL-RI/II (IL-1R, type I or II) [1]. Interleukin 1 receptor, type
- pdk1: symbol S_61; in extracellular; fixed. 3-phosphoinositide-dependent protein kinase 1 Uniprot ID: Q15118 Gene Name: PDPK1
- trika1: symbol S_75; in extracellular; fixed. TRAF6-regulated IKK activator 1 Dimeric E2 enzyme consists of [1]: Ubiquitin-conjugating enzyme E2N [Homo sapiens (human)]
- ikkb: symbol S_76; in extracellular; fixed. Inhibitor of kappa light polypeptide gene enhancer in B-cells, kinase beta [Homo sapiens(human)]
- src: symbol S_85; in extracellular; fixed. v-src avian sarcoma (Schmidt-Ruppin A-2) viral oncogene homolog [Homo sapiens (human)]
- ck2: symbol S_106; in extracellular; fixed. Name: Casein Kinase II Heterotetramer composed of two catalytic subunits (alpha chain and/or alpha' chain) and two regulatory subunits (beta chains) Alpha Subun
- mtorc2: symbol S_107; in extracellular; fixed. mTOR complex 2 consists of [1]: Mechanistic target of rapamycin (serine/threonine kinase) UniProt ID: P42345
- smyd88: symbol S_112; in extracellular; fixed. Short myD88 protein (no intermediary domain, amino acids 110-157) Myeloid differentiation primary response 88 [Homo sapiens(human)]
- cebpd: symbol S_1; in cytosol; initial 0; levels 0-1. UniProt ID: P49716 Recommended name: CCAAT/enhancer-binding protein delta
- dum_cebp_saa: symbol S_2; in cytosol; initial 0; levels 0-1. Dummy Species [1].
- tpl2_degr: symbol S_3; in cytosol; initial 0; levels 0-1. TPL2 proteolysis/degradation [1]. Tumor progression locus-2 [Homo sapiens (human)]
- il8: symbol S_4; in cytosol; initial 0; levels 0-1. Interleukin 8 [Homo sapiens (human)]
- tdum_a20_traf6_ub: symbol S_5; in cytosol; initial 0; levels 0-1. Timescale dummy species [1].
- tak1_tab: symbol S_6; in cytosol; initial 0; levels 0-1. Pre-associated TAK1:TAB1:TAB2/3 complex [1]: Nuclear receptor subfamily 2, group C, member 2 [Homo sapiens (human)]
- cfos: symbol S_8; in cytosol; initial 0; levels 0-1. UniProt ID: P01100
- sil1r_ap: symbol S_9; in cytosol; initial 0; levels 0-1. soluble IL-1R accessory protein Gene Name: IL1RAP Uniprot ID: Q9NPH3 Gene ID: 3556
- p50: symbol S_10; in cytosol; initial 0; levels 0-1. Nuclear factor of kappa light polypeptide gene enhancer in B-cells 1 [Homo sa
- cjun: symbol S_11; in cytosol; initial 0; levels 0-1. Sub unit of homo- or heterodimer protein: Ap1 UniProt ID: P05412 Recommended name: Transcription factor AP-1
- pip3: symbol S_12; in cytosol; initial 0; levels 0-1. Phosphatidylinositol Triphosphate PubChem ID:
- p105_degr: symbol S_14; in cytosol; initial 0; levels 0-1. Complete and/or limited proteasomal degradation of p105 [1]. Nuclear factor
- traf6_ub: symbol S_15; in cytosol; initial 0; levels 0-1. Ubiquinated TNF receptor-associated factor 6 [1]. TNF receptor-associated factor 6, E3 ubiquitin protein ligase [Homo sapiens (human)]
- dum_mek4_or_7_jnk: symbol S_16; in cytosol; initial 0; levels 0-1. Dummy Species [1].
- ikka_a: symbol S_17; in cytosol; initial 0; levels 0-1. Activated (canonical) IKK complex; attributable to catalytic IKKa activity [1].
- pro_hgf: symbol S_18; in cytosol; initial 0; levels 0-1. Inactive HGF precursor Hepatocyte growth factor (hepapoietin A; scatter factor) [Homo sapiens (human)] UniProt ID:&n
- inos: symbol S_19; in cytosol; initial 0; levels 0-1. Nitric oxide synthase 2, inducible [Homo sapiens
- ikkab_nemo: symbol S_20; in cytosol; initial 0; levels 0-1. Canonical heterotrimeric NEMO-containing IKKB kinase (IKK) complexes [1].
- tdum_irak1c_irak12: symbol S_21; in cytosol; initial 0; levels 0-1. Timescale dummy species [1].
- nuc_p38: symbol S_22; in cytosol; initial 0; levels 0-1. Mitogen-activated protein kinase 11 [Homo sapiens(human)]
- nemo: symbol S_23; in cytosol; initial 0; levels 0-1. Inhibitor of kappa light polypeptide gene enhancer in B-cells, kinase gamma [Homo sapiens (human)]
- dum_sap1_or_elk_cfos: symbol S_24; in cytosol; initial 0; levels 0-1. Dummy Species [1].
- il6: symbol S_25; in cytosol; initial 0; levels 0-1. Interleukin 6 (interferon, beta 2) [Homo sapiens(human)]
- saa: symbol S_26; in cytosol; initial 0; levels 0-1. Serum amyloid A1 [Homo sapiens (human)] UniProt ID: P0DJI8
- dum_cebp_cox2: symbol S_27; in cytosol; initial 0; levels 0-1. Dummy Species [1].
- dum_ikkab_or_ikkbb_nemo_ikkb_a: symbol S_28; in cytosol; initial 0; levels 0-1. Dummy Species [1].
- il1ra: symbol S_30; in cytosol; initial 0; levels 0-1. Interleukin 1 receptor antagonist [
- dum_tak1_tab_or_mekk3_ikkb_a: symbol S_31; in cytosol; initial 0; levels 0-1. Dummy Species [1].
- ikkb_a: symbol S_32; in cytosol; initial 0; levels 0-1. Activated (canonical) IKK complex; primarily attributable to catalytic IKKb activity [1].
- dum_il1_r1: symbol S_34; in cytosol; initial 0; levels 0-1. Dummy Species [1].